D-erythronate degradation II (MetaCyc pathway)

4 reactions in ModelSEED biochemistry, ordered through shared intermediates.

1. NAD + (2R,3R)-2,3,4-trihydroxybutanoate <=> NADH + H+ + (3R)-3,4-dihydroxy-2-oxobutanoate
  unnamed reaction, rxn47795; EC 1.1.1.410; dG'0 6.4 +/- 0.3 kcal/mol (eQuilibrator)
2. (3R)-3,4-dihydroxy-2-oxobutanoate <=> 3-dehydro-L-threonate
  unnamed reaction, rxn42196; EC 5.3.1.35; dG'0 -0.4 +/- 0.3 kcal/mol (eQuilibrator)
3. ATP + 3-dehydro-L-threonate <=> ADP + H+ + (2R)-2-hydroxy-3-oxo-4-(phosphonatooxy)butanoate
  unnamed reaction, rxn44182; EC 2.7.1.217; dG'0 -3.1 +/- 1.5 kcal/mol (dGPredictor)
4. H+ + (2R)-2-hydroxy-3-oxo-4-(phosphonatooxy)butanoate => CO2 + Glycerone-phosphate
  unnamed reaction, rxn41039; EC 4.1.1.104; dG'0 -3.1 +/- 0.9 kcal/mol (Group contribution)

Classes: Carboxylate Degradation; Degradation/Utilization/Assimilation